SBML model, repository KevinJChen/cellcollective: VEGF Pathway of Drosophila Signaling Pathway

Publication: PMID 23868318

A limited number of signalling pathways are involved in the specification of cell fate during the development of all animals. Several of these pathways were originally identified in Drosophila. To clarify their roles, and possible cross-talk, we have built a logical model for the nine key signalling pathways recurrently used in metazoan development. In each case, we considered the associated ligands, receptors, signal transducers, modulators, and transcription factors reported in the literature. Implemented using the logical modelling software GINsim, the resulting models qualitatively recapitulate the main characteristics of each pathway, in wild type as well as in various mutant situations (e.g. loss-of-function or gain-of-function). These models constitute pluggable modules that can be used to assemble comprehensive models of complex developmental processes. Moreover, these models of Drosophila pathways could serve as scaffolds for more complicated models of orthologous mammalian pathways. Comprehensive model annotations and GINsim files are provided for each of the nine considered pathways. (Fig3C from the paper)

Compartments: extracellular; cytosol

Species
- msk: symbol S_4; in extracellular; fixed. RPS6KA4 = ribosomal protein S6 kinase, 90kDa, polypeptide 4 UniProt ID: A0PJF8
- Pvf2: symbol S_9; in extracellular; fixed. Vascular endothelial growth factor 2 UniProt ID: Q9VM43 Gene Name: Pvf2
- Sty: symbol S_10; in extracellular; fixed. Sprouty Protein UniProt ID: O44783 Gene Name: sty Gene ID: 38424
- Pvf3: symbol S_12; in extracellular; fixed. Vascular endothelial growth factor 3 UniProt ID: Q9VM39 Gene Name: Pvf3
- CNK: symbol S_13; in extracellular; fixed. Connector Enhancer of KSR (CNK) UniProt ID: Q7KNQ9 Gene Name: cnk Gene ID: 36952
- Ksr: symbol S_15; in extracellular; fixed. Protein Kinase Suppressor of RAS UniProt ID: Q24171 Gene Name: ksr Gene ID: 4066
- Src42: symbol S_16; in extracellular; fixed. Src oncogene Gene Name: Src42A Gene ID: 35524
- Pvf1: symbol S_17; in extracellular; fixed. Vascular endothelial growth factor 1. UniProt ID: Q9VWP6 Gene Name: Pvf1 Ge
- Targets: symbol S_1; in cytosol; initial 0; levels 0-1. Target nodes from the paper [1]
- Aop: symbol S_2; in cytosol; initial 0; levels 0-1. transcriptional Co-repressor Anterior Open
- Sos: symbol S_3; in cytosol; initial 0; levels 0-1. SOS1 = son of sevenless homolog 1 (Drosophila) UniProt ID: Q07889 Gene Name: SOS1
- Raf: symbol S_5; in cytosol; initial 0; levels 0-1. RAF1 = v-raf-1 murine leukemia viral oncogene homolog 1
- Pnt: symbol S_6; in cytosol; initial 0; levels 0-1. Pointed (PNT) UniProt ID: B4HFD9 Gene Name: pnt
- Drk: symbol S_7; in cytosol; initial 0; levels 0-1. Downstream of receptor kinase (DRK) UniProt ID: Q08012 Gene Name: drk Gene ID: 3649
- Ras: symbol S_8; in cytosol; initial 0; levels 0-1. Raspberry Ras-like protein 2 (RAS) UniProt ID: P04388 Gene Name: ras
- Rl: symbol S_11; in cytosol; initial 0; levels 0-1. RL (Rolled/MAPK) mitogen-activated protein kinase ERK-A UniProt ID: P40417
- Pvr: symbol S_14; in cytosol; initial 0; levels 0-1. Vascular endothelial growth receptor UniProt ID: B6IDV6 Gene Name: Pvr Gene ID: 341
- Dsor1: symbol S_18; in cytosol; initial 0; levels 0-1. Downstream of RAF1 (DSOR1) UniProt ID: X2JAZ3 Gene Name: Dsor1 Gene ID: 31872

Logical rules
- Targets: level 1 if S_6 = 1 and not (S_2 = 1); otherwise 0
   inputs: Pnt (activates), Aop (inhibits)
   Pnt positively regulates Targets [1]. Aop negatively  regulates Targets [1].
- Aop: level 1 if not (S_11 = 1); otherwise 0
   inputs: Rl (inhibits)
   Rl inhibits Aop [1, 2]
- Sos: level 1 if S_7 = 1; otherwise 0
   inputs: Drk (activates)
   Drk positively regulates sos [1]
- Raf: level 1 if S_8 = 1 and S_13 = 1 and S_16 = 1 and S_15 = 1; otherwise 0
   inputs: CNK (activates), Src42 (activates), Ras (activates), Ksr (activates)
   CNK activates RAF [1]. Src42 activates RAF [1]. Ksr activates RAF [1, 2]. Ras activates RAF [1, 2].
- Pnt: level 1 if S_11 = 1; otherwise 0
   inputs: Rl (activates)
   R1 positively regulates Pnt [1, 2, 3, 4, 5, 6, 7, 8, 9, 10]
- Drk: level 1 if S_14 = 1; otherwise 0
   inputs: Pvr (activates)
   Pvr activates Drk [1].
- Ras: level 1 if S_3 = 1 and not (S_10 = 1); otherwise 0
   inputs: Sos (activates), Sty (inhibits)
   Sos positively regulates Ras [1]. Sty negatively regulates Ras [1].
- Rl: level 1 if S_18 = 1 and S_4 = 1; otherwise 0
   inputs: Dsor1 (activates), msk (activates)
   msk activates Rl [1]. Dsor1 activates Rl [1, 2]
- Pvr: level 1 if S_17 = 1 or S_12 = 1 or S_9 = 1; otherwise 0
   inputs: Pvf3 (activates), Pvf1 (activates), Pvf2 (activates)
   Three genes in the Drosophila genome code for PVR ligands: PVF1, PVF2, and PVF3. [1, 2]
- Dsor1: level 1 if S_5 = 1; otherwise 0
   inputs: Raf (activates)
   Raf positively regulates DSOR1 [1, 2]